OPRL1: pathway-derived functional interactions
Reactome functional interaction network. Organism: Homo sapiens.

- OPRL1 is acted on by [catalysis] GRK1, GRK2, GRK3, GRK4, GRK5, GRK6, GRK7.
- OPRL1 is functionally linked, without direction, to [same complex, shared input] ARRB1, ARRB2, GNAI1, GNAI2, GNAI3, GNAO1, GNAT3, GNB1, GNG10, GNG12, GNG13, GNG2, GNG3, GNG4, GNG5, GNG7, GNG8, GNGT1, GNGT2, PNOC.
- OPRL1 is inhibited by (-) [inhibition] GPSM1, GPSM3.